Phb2, prohibitin 2 (Mus musculus)
=================================

Lipid-related gene in the LIPID MAPS Proteome Database (LMP003591). Gene ID 12034. UniProt O35129.

Synonyms: AU044498; BAP; Bap37; Bcap37; REA
Map Location: 6 F2 6 59.17 cM
Function: Acts as a mediator of transcriptional repression by nuclear hormone receptors via recruitment of histone deacetylases. Functions as an estrogen receptor (ER)-selective coregulator that potentiates the inhibitory activities of antiestrogens and represses the activity of estrogens. Competes with NCOA1 for modulation of ER transcriptional activity. Probably involved in regulating mitochondrial respiration activity and in aging. {ECO:0000250 UniProtKB:Q99623, ECO:0000269 PubMed:12878603, ECO:0000269 PubMed:15140878}.
Similarity: Belongs to the prohibitin family.
Subcellular Location: Mitochondrion inner membrane. Cytoplasm. Nucleus. Note=Also cytoplasmic and nuclear.
Subunit: Interacts with ZNF703 (By similarity). Interacts with STOML2 (By similarity). Interacts with PHB, ESR1, HDAC1 and HDAC5. {ECO:0000250, ECO:0000269 PubMed:11302691, ECO:0000269 PubMed:12878603, ECO:0000269 PubMed:15140878}.
Tissue Specificity: Widely expressed in different tissues. {ECO:0000269 PubMed:11302691, ECO:0000269 PubMed:15140878, ECO:0000269 PubMed:8070406}.
GO process: mammary gland alveolus development (IMP); mammary gland branching involved in thelarche (IMP); negative regulation of intracellular estrogen receptor signaling pathway (IMP); negative regulation of mammary gland epithelial cell proliferation (IMP); negative regulation of transcription, DNA-templated (IDA); regulation of branching involved in mammary gland duct morphogenesis (IMP); transcription, DNA-templated (IEA)
GO component: extracellular vesicular exosome (IEA); mitochondrial inner membrane (IDA); mitochondrion (IDA); nuclear matrix (ISS); nucleus (IDA); protein complex (ISS)
Domains: Band 7 protein; Prohibitin